Organisms with evidence: Escherichia coli str. K-12 substr. MG1655
Source: MetaCyc

Reactions in order:
1. S-adenosyl-L-methionine + demethylmenaquinol-8 => menaquinol-8 + H+ + S-adenosyl-L-homocysteine (EC 2.1.1.163)
   enzyme: demethylmenaquinone methyltransferase [Escherichia coli], encoded by ubiE (b3833); located in cytosol

Genes (1): ubiE

Pathway name: menaquinol-8 biosynthesis

Identifier: MENAQUINONESYN-PWY
Synonyms: vitamin K2 biosynthesis I; menaquinone-8 biosynthesis
Pathway class: Menaquinol Biosynthesis
Part of: superpathway of chorismate metabolism; superpathway of menaquinol-8 biosynthesis I
Linked pathways: demethylmenaquinol-8 -> demethylmenaquinol-8 biosynthesis I
Expected taxonomic range: Archaea; Bacteria
